Caption: A, The trehalose biosynthetic pathway in plants. TPS converts Glc-6-P and UDP-Glc to UDP and , which can be dephosphorylated to trehalose by TPP. Pi, Inorganic phosphate. B, Model explaining the key function of in balancing growth and reproduction with resource availability. Suc stimulates accumulation, thereby inhibiting SnRK1 and allowing growth. Low sugar promotes conversion to trehalose by TPP, which signals resource sequestration in sinks, probably mediated by SnRK1. SnRK1 phosphorylates and activates C/S1 bZIP transcription factors that induce TPP gene expression, potentially creating a feed-forward loop for SnRK1 activation. C/S1 bZIPs are likely to have a function in promoting resource flow to sinks. levels and SnRK1 activities are indicated by font sizes.
Paper: From Leaf to Kernel: Trehalose-6-Phosphate Signaling Moves Carbon in the Field. Sjef Smeekens. Plant Physiol. 2015 Oct;169(2):912-913. PMC4587477, F1
Pathway figure: A, The trehalose biosynthetic pathway in plants
